Trace amine-associated receptor 1 (gene TAAR1, UniProt Q96RJ0, HMDBP10805, locus 6q23.2); also called TaR-1, Trace amine receptor 1

Organism: Homo sapiens
Location: Cell membrane; Multi-pass membrane protein
General function: Involved in G-protein coupled receptor protein signaling pathway
Specific function: Receptor for trace amines, including beta- phenylethylamine (b-PEA), p-tyramine (p-TYR), octopamine and tryptamine, with highest affinity for b-PEA and p-TYR. Unresponsive to classical biogenic amines, such as epinephrine and histamine and only partially activated by dopamine and serotonine. Trace amines are biogenic amines present in very low levels in mammalian tissues. Although some trace amines have clearly defined roles as neurotransmitters in invertebrates, the extent to which they function as true neurotransmitters in vertebrates has remained speculative. Trace amines are likely to be involved in a variety of physiological functions that have yet to be fully understood. The signal transduced by this receptor is mediated by the G(s)-class of G-proteins which activate adenylate cyclase
Domains: 7tm_1 (PF00001)

Associated metabolites:
Tyramine; Epinephrine; Amphetamine (PMID 17218486, 17234900, 17212650, 17234899, 15764732); Dextroamphetamine (PMID 17218486, 17234900, 17212650, 17234899, 15764732); Methamphetamine (PMID 17888514, 11459929, 17218486, 17234900, 17212650, 17234899, 15764732); Propylhexedrine (PMID 17218486, 17234900, 17212650, 17234899, 15764732); Phenylethylamine

Gene Ontology:
Component: cell part; membrane part; intrinsic to membrane; integral to membrane
Process: g-protein coupled receptor protein signaling pathway; cell surface receptor linked signaling pathway; signaling pathway; signaling

References:
PMID 14574404, PMID 15489334, PMID 11459929, PMID 11723224, PMID 15718104